RHEA:39715: (9Z,12Z,15Z,18Z)-tetracosatetraenoyl-CoA + AH2 + O2 = (6Z,9Z,12Z,15Z,18Z)-tetracosapentaenoyl-CoA + A + 2 H2O

Participants:
- (9Z,12Z,15Z,18Z)-tetracosatetraenoyl-CoA [(9Z,12Z,15Z,18Z)-tetracosatetraenoyl-CoA(4−)]: CHEBI:74087; formula C45H70N7O17P3S, charge -4; SMILES CCCCC/C=C\C/C=C\C/C=C\C/C=C\CCCCCCCC(=O)SCCNC(=O)CCNC(=O)[C@H](O)C(C)(C)COP(=O)([O-])OP(=O)([O-])OC[C@H]1O[C@@H](n2cnc3c(N)ncnc32)[C@H](O)[C@@H]1OP(=O)([O-])[O-]
- AH2 [hydrogen donor]: CHEBI:17499; formula H2R, charge 0; SMILES [H]*[H]
- O2 [dioxygen]: CHEBI:15379; formula O2, charge 0; SMILES O=O
- (6Z,9Z,12Z,15Z,18Z)-tetracosapentaenoyl-CoA [(6Z,9Z,12Z,15Z,18Z)-tetracosapentaenoyl-CoA(4−)]: CHEBI:74084; formula C45H68N7O17P3S, charge -4; SMILES CCCCC/C=C\C/C=C\C/C=C\C/C=C\C/C=C\CCCCC(=O)SCCNC(=O)CCNC(=O)[C@H](O)C(C)(C)COP(=O)([O-])OP(=O)([O-])OC[C@H]1O[C@@H](n2cnc3c(N)ncnc32)[C@H](O)[C@@H]1OP(=O)([O-])[O-]
- A [hydrogen acceptor]: CHEBI:13193; formula R, charge 0; SMILES *
- 2 x H2O [water]: CHEBI:15377; formula H2O, charge 0; SMILES O
Reaction SMILES (left to right): CCCCC/C=C\C/C=C\C/C=C\C/C=C\CCCCCCCC(=O)SCCNC(=O)CCNC(=O)[C@H](O)C(C)(C)COP(=O)([O-])OP(=O)([O-])OC[C@H]1O[C@@H](N2C=NC3=C2N=CN=C3N)[C@H](O)[C@@H]1OP(=O)([O-])[O-].[H]*[H].O=O>>CCCCC/C=C\C/C=C\C/C=C\C/C=C\C/C=C\CCCCC(=O)SCCNC(=O)CCNC(=O)[C@H](O)C(C)(C)COP(=O)([O-])OP(=O)([O-])OC[C@H]1O[C@@H](N2C=NC3=C2N=CN=C3N)[C@H](O)[C@@H]1OP(=O)([O-])[O-].*.[H]O[H].[H]O[H]
Status: approved, chemically balanced.

Literature: PMID:11290821
